Organism: Homo sapiens
Source: HGNC, mainclass

Members (8):
- BLOC1S1, BLOC1S2, BLOC1S3, BLOC1S4, BLOC1S5, BLOC1S6, DTNBP1, SNAPIN

Category: Biogenesis of lysosomal organelles complex 1 subunits